Olfr1448 (MGI:MGI:3031282)
Organism: Mus musculus
Type: Gene Ontology causal activity model

Annotated activities:
- Or5b12 acts causally upstream of or within G protein-coupled receptor signaling pathway [sequence alignment: PMID 14611657]
- Or5b12 acts causally upstream of or within sensory perception of smell [sequence alignment: PMID 14611657]
- Or5b12 has olfactory receptor activity [sequence alignment: PMID 14611657]
Other statements:
- Or5b12 (located in membrane) [sequence alignment: PMID 14611657]